MNXR101474: Methionine g lyase

Reaction: 2-oxobutanoate + methanethiol + NH4(+) = L-methionine + H2O
Mass and charge balanced.
Compounds:
- 2-oxobutanoate (MNXM159; chebi:16763), C4H5O3, charge -1, SMILES CCC(=O)C(=O)[O-]
- methanethiol (MNXM652; chebi:16007), CH4S, charge 0, SMILES [H]SC([H])([H])[H]
- NH4(+) (MNXM729302; chebi:28938), H4N, charge 1, SMILES [H][N+]([H])([H])[H]
- L-methionine (MNXM738804; chebi:57844), C5H11NO2S, charge 0, SMILES CSCC[C@H]([NH3+])C(=O)[O-]
- H2O (WATER; mnx:WATER), H2O, charge 0, SMILES [H]O[H]
EC numbers: 4.4.1.11 (methionine gamma-lyase)

The same reaction in each source database:
- BiGG METGL (Methionine g lyase): 2-Oxobutanoate + Ammonium + Methanethiol CH4S = H2O H2O + L-Methionine
- KEGG R00654 (L-methionine methanethiol-lyase (deaminating;2-oxobutanoate-forming)): L-Methionine + H2O <=> Methanethiol + Ammonia + 2-Oxobutanoate
- MetaCyc METHIONINE-GAMMA-LYASE-RXN: L-methionine + H2O => methanethiol + 2-oxobutanoate + ammonium
- Rhea 23800: L-methionine + H2O = methanethiol + 2-oxobutanoate + NH4(+)
- SABIO-RK 1038: H2O + L-Methionine = NH3 + 2-Oxobutyrate + Methanethiol
- ModelSEED rxn00456 (L-methionine methanethiol-lyase (deaminating;2-oxobutanoate-forming); L-Methionine methanethiol-lyase (deaminating); L-methioninase; L-methionine gamma-lyase; L-methionine methanethiol-lyase (deaminating); L-methionine methanethiol-lyase (deaminating, 2-oxobutanoate-forming); R00654; methioninase; methionine dethiomethylase; methionine g-lyase; methionine gamma-lyase; methionine lyase): H2O + L-Methionine = NH3 + 2-Oxobutyrate + MTTL
- ModelSEED rxn30078 (methionine g-lyase; L-Methionine methanethiol-lyase (deaminating); L-methioninase; L-methionine gamma-lyase; L-methionine methanethiol-lyase (deaminating); L-methionine methanethiol-lyase (deaminating, 2-oxobutanoate-forming); L-methionine methanethiol-lyase (deaminating;2-oxobutanoate-forming); METGL; methioninase; methionine dethiomethylase; methionine gamma-lyase; methionine lyase): H2O + L-Methionine = NH3 + 2-Oxobutyrate + MTTL
- ModelSEED rxn30731 (METHIONINE-GAMMA-LYASE-RXN; L-Methionine methanethiol-lyase (deaminating); L-methioninase; L-methionine gamma-lyase; L-methionine methanethiol-lyase (deaminating); L-methionine methanethiol-lyase (deaminating, 2-oxobutanoate-forming); L-methionine methanethiol-lyase (deaminating;2-oxobutanoate-forming); methioninase; methionine dethiomethylase; methionine g-lyase; methionine gamma-lyase; methionine lyase; reac_492): H2O + L-Methionine = NH3 + 2-Oxobutyrate + MTTL
- VMH METGL: Water + L-methionine => Ammonium + 2-Oxobutanoate + Methanethiol
